EC 3.4.23.B11: spumapepsin (BRENDA)
Reaction: Good cleavage at the peptide bonds: Asn-Thr, Asn-Gln, Asn-Cys and Asn-Ala
Class: Hydrolases > Acting on peptide bonds (peptidases) > Aspartic endopeptidases
Synonyms: core polyprotein, Gag polyprotein, HFV PR, HSRV protease, human foamy virus protease, human foamy virus protease PR, human foamy virus proteinase, More, spumapepsin

Mauere, B.; Bannert, H.; Darai, G.; Fluegel, R.M. Analysis of the primary structure of the long terminal repeat and the gag and pol genes of the human spumaretrovirus (1988), J. Virol., 62, 1590-1597.
Organisms: Human spumaretrovirus
Protein: gag (P14349)

Fenyofalvi, G.; Bagossi, P.; Copeland, T.D.; Oroszlan, S.; Boross, P.; Tozser, J. Expression and characterization of human foamy virus proteinase (1999), FEBS Lett., 462, 397-401.
Organisms: Human spumaretrovirus
Substrates and products: GSYVVNCNTKK + H2O -> GSYVVN + CNTKK; IHLIAAVKAV + H2O -> IHLIA + AVKAV; SRAVNTVTOS + H2O -> SRAVN + TVTOS (oligopeptide representing the Gag(nucleocapsi)-cleavage site in human foamy virus); SRAVYTITPE + H2O -> SRAVY + TITPE; VPTINNVHTS + H2O -> VPTIN + NVHTS
KM: 0.03 mM for VPTINNVHTS (pH 6.6, 37°C); 0.15 mM for SRAVYTITPE (pH 6.6, 37°C); 0.56 mM for SRAVNTVTOS (pH 6.6, 37°C); 0.91 mM for GSYVVNCNTKK (pH 6.6, 37°C); 1 mM for IHLIAAVKAV (pH 6.6, 37°C)
kcat: 0.0002 s-1 for VPTINNVHTS (pH 6.6, 37°C); 0.001 s-1 for SRAVYTITPE (pH 6.6, 37°C); 0.002 s-1 for IHLIAAVKAV (pH 6.6, 37°C); 0.003 s-1 for GSYVVNCNTKK (pH 6.6, 37°C); 0.006 s-1 for SRAVNTVTOS (pH 6.6, 37°C)
pH optimum: 6.6
pH range: 5.8-7.6 (pH 5.8: about 65% of maximal activity, pH 7.6: about 45% of maximal activity)
Stability: 50% loss of activity at 0.75 M urea
Cloning: expression of a 141 residue long part of the HFV as a fusion protein with maltose binding protein in Escherichia coli

Pfrepper, K.I.; Lochelt, M.; Rackwitz, H.R.; Schnolzer, M.; Heid, H.; Flugel, R.M. Molecular characterization of proteolytic processing of the Gag proteins of human spumavirus (1999), J. Virol., 73, 7907-7911.
Organisms: Human spumaretrovirus
Substrates and products: HSRV pr71Gag + H2O -> ? (efficiently but not completely cleaved at the p68gag/p3 cleavage site); PAIDGVFPVTTPDLRCRIINAILGGNI + H2O -> ? (product: two cleavage sites: PAIDGVF-PVTTPDLRCRIIN-AILGGNI); PDGVFPVTTPDLR + H2O -> PDGVF + PVTTPDLR; PIQHIRSVTGE + H2O -> PIQHIR + SVTGE; PRAVNTVTQR + H2O -> PRAVN + TVTQR; PRCRIINAILGG + H2O -> PRCRIIN + AILGG

Pfrepper, K.I.; Reed, J.; Rackwitz, H.R.; Schnolzer, M.; Flugel, R.M. Characterization of peptide substrates and viral enzyme that affect the cleavage site specificity of the human spumaretrovirus proteinase (2001), Virus Genes, 22, 61-72.
Organisms: Human spumaretrovirus
Substrates and products: the Glu54 residue of the enzyme is an essential specificity determinant for proteolytic processing of the structural proteins; PEGVFYTDGSR + H2O -> PEGVF + YTDGSR; PGHWVNQVGHR + H2O -> PGHWVN + QVGHR; PIQHIRSVTGE + H2O -> PIQHIR + SVTGE; PQHWVNQVGHR + H2O -> PQHWVN + QVGHR; PRAVNTVTOR + H2O -> PRAVN + TVTOR; PRCIINAILGG + H2O -> PRCIIN + AILGG; PYVVNCNTK + H2O -> PYVVN + CNTK

Enssle, J.; Fischer, N.; Moebes, A.; Mauer, B.; Smola, U.; Rethwilm, A. Carboxy-terminal cleavage of the human foamy virus Gag precursor molecule is an essential step in the viral life cycle (1997), J. Virol., 71, 7312-7317.
Organisms: Human spumaretrovirus
Natural substrates and products: pr74 + H2O -> ? (Pr74 is the gag precursor protein with a molecular mass of 74000 Da from which a 70000 Da protein, p70, is cleaved by the viral protease. Carboxy-terminal cleavage of the human foamy virus Gag precursor molecule is an essential step in the viral life cycle, absolute requirement for viral infectivity)

Konvalinka, J.; Lochelt, M.; Zentgraf, H.; Flugel, R.M.; Krausslich, H.G. Active foamy virus proteinase is essential for virus infectivity but not for formation of a Pol polyprotein (1995), J. Virol., 69, 7264-7268.
Organisms: Human spumaretrovirus
Natural substrates and products: the enzyme is essential for infectivity but not for formation of the 120000 Da Pol polyprotein

Pfrepper, K.I.; Lochelt, M.; Schnolzer, M.; Flugel, R.M. Expression and molecular characterization of an enzymatically active recombinant human spumaretrovirus protease (1997), Biochem. Biophys. Res. Commun., 237, 548-553.
Organisms: Human spumaretrovirus
Natural substrates and products: pr74 + H2O -> ? (the cleavage site that leads to the formation of the HFV gag proteins p70 and p3 is located 27 amino acid residues upstream of the carboxy terminus of the p74 gag precursor)
Substrates and products: RAVNTVTQ + H2O -> RAVN + TVTQ
Subunits: x * 24500, recombinant enzyme, SDS-PAGE
Molecular weight: 24500 Da (x * 24500, recombinant enzyme, SDS-PAGE)
Cloning: the enzyme is cloned into a modified thioredoxin fusion vector that carries a His-tag in the centrally located surface loop of the Escherichia coli trxA protein, bacterially expressed as a soluble fusion protein

Konvalinka, J.; Kraeusslich, H. Spumapepsins (2004), Handbook of Proteolytic Enzymes (Barrett, J. ; Rawlings, N. D. ; Woessner, J. F. , eds. ), 1, 188-190.
Organisms: Human spumaretrovirus, Bovine foamy virus, Equine foamy virus, Feline foamy virus, Simian foamy virus
Protein: HSV, i.e. Human foamy virus HFV [Human spumaretrovirus]
Natural substrates and products: Gag protein precursor + H2O -> ? [Human spumaretrovirus]; spumaretroviruses produce separate Pol and Gag precursor proteins from spliced mRNA in contrast to other retroviruses [Human spumaretrovirus]; Pol protein precursor + H2O -> ? [Human spumaretrovirus]
Substrates and products: PRAVNTVTQR + H2O -> PRAVN + TVTQR (analysis of cleavage sites and kinetics with synthetic peptide substrates) [Human spumaretrovirus]
KM: kinetics with synthetic peptide substrates [Human spumaretrovirus]
Subunits: dimer (2 * 10000, SDS-PAGE) [Human spumaretrovirus]; the subunits contain an Gly-Arg-Lys motif of aspartic acid proteases [Human spumaretrovirus]
Molecular weight: 10000 Da (2 * 10000, SDS-PAGE) [Human spumaretrovirus]
Stability: the dimeric enzyme is quite unstable compared to the enzyme of other species [Human spumaretrovirus]
Cloning: expression as His6-tagged enzyme in Escherichia coli [Human spumaretrovirus]
Names used: the enzyme belongs to the A9 peptidase family [Human spumaretrovirus, Bovine foamy virus, Equine foamy virus, Feline foamy virus, Simian foamy virus]; spumapepsin [Human spumaretrovirus, Bovine foamy virus, Equine foamy virus, Feline foamy virus, Simian foamy virus]

Pfrepper, K.I.; Fluegel, R.M. Molecular characterization of proteolytic processing of the Gag proteins of human spumaretrovirus (2005), Methods Mol. Biol., 304, 435-444.
Organisms: Human spumaretrovirus
Protein: HSRV
Substrates and products: Gag protein + H2O -> ? (recombinant His6-tagged spumaretroviral Gag proteins expressed in Escherichia coli strain BL21, determination of cleavage/processing sites by N-terminal sequence determination and mass spectrometry, overview); Gag protein-derived peptides + H2O -> ? (recombinant peptide substrate derived from spumaretroviral Gag protein)
KM: kinetics with Gag protein-derived peptides substrates mimicking the cleavage sites
pH optimum: 6
Temperature optimum: 37 °C

Roy, J.; Linial, M.L. Role of the foamy virus Pol cleavage site in viral replication (2007), J. Virol., 81, 4956-4962.
Organisms: Human spumaretrovirus
Protein: gag (P14349) (Human foamy virus HFV)
Natural substrates and products: Gag protein precursor + H2O -> ?
Substrates and products: Pol protein precursor + H2O -> ? (analysis of cleavage sites of Human foamy virus protease PR, mutations around the cleavage site of the Human foamy virus Pol precursor protein shown to affect enzymatic activities of the protease PR)
Specific activity: sequence at the cleavage sites in wild-type Human foamy virus and in cleavage site mutants indicated, generation of Pol cleavage site mutants, expression and cleavage activity of Human foamy virus protease PR analyzed by Western Blot, reduced levels of PR activity observed, association between reduced enzyme activity and defects in replication of cleavage site mutant viruses shown
Variants: PCR mutagenesis, cleavage site mutants of Human foamy virus protease PR generated using the full-length viral clone pcHFV13
Cloning: Virion-associated RT assay is performed in BHK cells, ATCC CCL-10. Analysis of titers of wild-type and mutant proviruses transiently transfected into HEK-293T cells. Titers of Pol cleavage site mutants after infection measured in HEL cells.
Purification: wild-type and mutant forms, SDS-PAGE
Names used: human foamy virus protease PR

Hartl, M.; Schweimer, K.; Reger, M.; Schwarzinger, S.; Bodem, J.; Roesch, P.; Woehrl, B. Formation of transient dimers by a retroviral protease (2010), Biochem. J., 427, 197-203.
Organisms: Simian foamy virus
Substrates and products: GB1-GFP + H2O -> ? (peptide substrate, harboring the simian foamy virus mac reverse transcriptase-viral integrase cleavage site of the Pol polyprotein, ATQGSYVVHCNTTP, between immunoglobulin binding domain B1 of streptococcal protein G, GB1, and green fluorescent protein, GFP)
Inhibitors (-): cholic acid (inhibitory to both the separate protease domain and to protease-reverse transcriptase. Cholic acid binds in the proposed protease domain dimerization interface and appears to impair formation of the correct dimer); lithocholic acid; HIV-1 inhibitors darunavir, tipranavir, and indinavir, have no effect on foamy virus protease in vitro
IC50: 0.6 mM for cholic acid (separate protease domain, pH 6.4, 20°C, presence of 3 M NaCl); 0.75 mM for cholic acid (protease-reverse transcriptase, pH 6.4, 20°C, presence of 3 M NaCl); 1 mM for lithocholic acid (protease-reverse transcriptase, pH 6.4, 20°C, presence of 3 M NaCl)
Subunits: dimer (transient homodimers of the seaprate protease domain are formed under native conditions but are only present as a minor transient species, which is not detectable by traditional methods)

Lee, E.; Roy, J.; Jackson, D.; Clark, P.; Boyer, P.; Hughes, S.; Linial, M. Foamy retrovirus integrase contains a pol dimerization domain required for protease activation (2011), J. Virol., 85, 1655-1661.
Organisms: Simian foamy virus
Protein: chimpanzee foamy virus
Variants: a Pol mutant lacking the integrase domain has defects in protease activity and Pol packaging into virions. Introduction of a leucine zipper dimerization motif, zip, in an integrase truncation mutant can restore protease activity, leading to Pol processing in cells. However, these zip mutants neither cleave Gag nor incorporate Pol into virions. The integrase domain may be required for Pol dimerization, which is necessary for the creation of a functional protease active site
Subunits: monomer (x * 87500, HPLC followed by light scattering)
Molecular weight: 87500 Da (x * 87500, HPLC followed by light scattering)

Hartl, M.J.; Bodem, J.; Jochheim, F.; Rethwilm, A.; Roesch, P.; Woehrl, B.M. Regulation of foamy virus protease activity by viral RNA: a novel and unique mechanism among retroviruses (2011), J. Virol., 85, 4462-4469.
Organisms: Simian foamy virus
Substrates and products: GB1-GFP + H2O -> ? (peptide substrate, harboring the simian foamy virus mac reverse transcriptase-viral integrase cleavage site of the Pol polyprotein, ATQGSYVVHCNTTP, between immunoglobulin binding domain B1 of streptococcal protein G, GB1, and green fluorescent protein,GFP)
Activators (+): identification of a specific protease-activating RNA motif PARM located in the pol region of viral RNA, which stimulates protease activity in vitro and in vivo. PARM spans the A and B regions of the central purine-rich sequences of the prototype foamy virus (pre)genomic RNA. PARM enables foamy virus protease-reverse transcriptase to form a proteolytically active dimer in vitro as well as in vivo. At least two foamy virus protease-reverse transcriptase molecules bind to the PARM and only RNAs containing the PARM result in significant activation of the protease. DNA harboring the PARM is not capable of protease activation.The PARM displays a distinct RNA folding, important for protease activation and thus virus maturation
Subunits: dimer (protease is an inactive monomer which forms an active dimer upon binding to protease-activating RNA motif PARM); monomer (protease is an inactive monomer which forms an active dimer upon binding to protease-activating RNA motif PARM)

Hartl, M.; Mayr, F.; Rethwilm, A.; Woehrl, B. Biophysical and enzymatic properties of the simian and prototype foamy virus reverse transcriptases (2010), Retrovirology, 7, 05.
Organisms: prototype foamy virus, Simian foamy virus
Substrates and products: GB1-GFP + H2O -> ? (peptide substrate, harboring the simian foamy virus mac reverse transcriptase-viral integrase cleavage site of the Pol polyprotein, ATQGSYVVHCNTTP, between immunoglobulin binding domain B1 of streptococcal protein G, GB1, and green fluorescent protein, GFP; product: cleavage occurs at YVVH-CNTT) [Simian foamy virus, prototype foamy virus]
Activators (+): NaCl (assay at 3 M, no activity at salt concentrations of 0.2-0.4 M Na. In vitro dimerization of the protease domain is inducible at high salt concentrations. This effect might be caused by a hydrophobic dimerization interface, which under high ionic strength disfavors the monomeric state) [Simian foamy virus]
Subunits: monomer (1 * 86500, calculated) [prototype foamy virus]; under native conditions, no detection of dimer [prototype foamy virus]
Molecular weight: 84500 Da (gel filtration) [prototype foamy virus]; 86500 Da (1 * 86500, calculated) [prototype foamy virus]
Cloning: expression in Escherichia coli [Simian foamy virus, prototype foamy virus]

Moschall, R.; Denk, S.; Erkelenz, S.; Schenk, C.; Schaal, H.; Bodem, J. A purine-rich element in foamy virus pol regulates env splicing and gag/pol expression (2017), Retrovirology, 14, 10 .
Organisms: human foamy virus
Protein: pol (P14350) (Pro-Pol polyprotein; i.e. Human spumaretrovirus)
Function: the Pro-Pol polyprotein elements A and B are required for protease dimerization and activation, while the C-element is required for pol expression and splicing regulation
Subunits: dimer (the foamy viral genome encodes four central purine-rich elements localized in the integrase-coding region of pol, which encodes th Pro-Pol polyprotein. The first two of these RNA elements (A and B) are required for protease dimerization and activation)
Cloning: gene pol encoding the Pro-Pol polyprotein which includes the enzyme subunits, expression regulation and splicing, overview. The foamy viral purine-rich C element, also encoded by gene pol, regulates splicing by suppressing the branch point recognition of the strongest env splice acceptor. It is essential for the formation of unspliced gag and singly spliced pol transcripts
Names used: human foamy virus protease